A drug

Properties
- Formula: C860H1353N227O255S9
- Exact mass: 19228.7369
- Mol weight: 19240.92
- Type: Peptide
- Sequence: CDLPQTHSLG SRRTLMLLAQ MRKISLFSCL KDRHDFGFPQ EEFGNQFQKA ETIPVLHEMI QQIFNLFSTK DSSAAWDETL LDKFYTELYQ QLNDLEACVI QGVGVTETPL MKEDSILAVR KYFQRITLYL KEKKYSPCAW EVVRAEIMRS FSLSTNLQES LRSKE

Efficacy
- Antineoplastic, Biological response modifier

Targets
- IFNAR1
- IFNAR2

Pathways of the targets
- Cytokine-cytokine receptor interaction (hsa04060)
- Toll-like receptor signaling pathway (hsa04620)
- JAK-STAT signaling pathway (hsa04630)
- Natural killer cell mediated cytotoxicity (hsa04650)
- Pathways in cancer (hsa05200)

Class
- Immunological agent
- DG01752  Interferone

This drug is Interferon alfa-2a (USAN/INN).
KEGG drug D00745
Also called: Interferon alfa-2a (genetical recombination) (JAN); Roferon A (TN)

Classification
- Anatomical Therapeutic Chemical (ATC) classification > L ANTINEOPLASTIC AND IMMUNOMODULATING AGENTS > L03 IMMUNOSTIMULANTS > L03A IMMUNOSTIMULANTS > L03AB Interferons > L03AB04 Interferon alfa-2a
- Drug groups > Immunological agent > DG01752  Interferone > DG01750  Interferon alpha
- Target-based classification of drugs > Signaling molecules and receptors > Cytokine receptors > Interferon receptors > IFNAR1
- Target-based classification of drugs > Signaling molecules and receptors > Cytokine receptors > Interferon receptors > IFNAR2

Comment
- ATC code: L03AB04
- Chemical structure group: DG01750
- Product (DG01750): D03305<JP>

Cross-references
- CAS: 76543-88-9
- PubChem: 7847810
- ChEBI: 5937
